MNXR159874: O-antigen group O:21 polymerase yielding a long O antigen chain length (25 repeat units)

Reaction: Periplasmic O antigen group O:21 polysaccharide with a long chain length (25 repeat units) + 24 undecaprenyl diphosphate = 25 Periplasmic O antigen group O:21 repeat unit on undecaprenyl diphosphate carrier
Not balanced or not checked.
Compounds:
- Periplasmic O antigen group O:21 polysaccharide with a long chain length (25 repeat units) (MNXM1092307; biggM:OA21__L)
- undecaprenyl diphosphate (MNXM1364680; chebi:53042), C55H92O7P2, charge 0, SMILES CC(C)=CCCC(C)=CCCC(C)=CCCC(C)=CCCC(C)=CCCC(C)=CCCC(C)=CCCC(C)=CCCC(C)=CCCC(C)=CCCC(C)=CCOP(=O)(O)OP(=O)(O)O
- Periplasmic O antigen group O:21 repeat unit on undecaprenyl diphosphate carrier (MNXM1094363; biggM:udcdpgalnac_b1_3_gal_a1_4_gal_b1_3_galnac_a1_3_glcnac)

The same reaction in each source database:
- BiGG OA21PL (O-antigen group O:21 polymerase yielding a long O antigen chain length (25 repeat units)): 24 Undecaprenyl diphosphate + Periplasmic O antigen group O:21 polysaccharide with a long chain length (25 repeat units) = 25 Periplasmic O antigen group O:21 repeat unit on undecaprenyl diphosphate carrier
